Alanine
Bos taurus, Comparative Toxicogenomics Database, MeSH D000409

Effects on cell and tissue processes:
- [[Folic Acid co-treated with Vitamin B 12] affects amino acid biosynthetic process] which results in increased abundance of Alanine, in Plasma (PMID 17582128)
